L-valine biosynthesis in Streptomyces griseus subsp. griseus (strain JCM 4626 / CBS 651.72 / NBRC 13350 / KCC S-0626 / ISP 5235)

Class: Amino-acid biosynthesis

Sub-pathway: L-valine from pyruvate
Step 2 of 4: Ketol-acid reductoisomerase (NADP(+)), gene ilvC (SGR_1998), UniProt B1VZ72, EC 1.1.1.86
  (2R)-2,3-dihydroxy-3-methylbutanoate + NADP(+) = (2S)-2-acetolactate + NADPH + H(+) [RHEA:22068]
  (2R,3R)-2,3-dihydroxy-3-methylpentanoate + NADP(+) = (S)-2-ethyl-2-hydroxy-3-oxobutanoate + NADPH + H(+) [RHEA:13493]
  Cofactors: Mg(2+)
  Function: Involved in the biosynthesis of branched-chain amino acids (BCAA). Catalyzes an alkyl-migration followed by a ketol-acid reduction of (S)-2-acetolactate (S2AL) to yield (R)-2,3-dihydroxy-isovalerate. In the isomerase reaction, S2AL is rearranged via a Mg-dependent methyl migration to produce 3-hydroxy-3-methyl-2-ketobutyrate (HMKB). In the reductase reaction, this 2-ketoacid undergoes a metal-dependent reduction by NADPH to yield (R)-2,3-dihydroxy-isovalerate.
  Evidence for the pathway: by sequence model
Step 3 of 4: Dihydroxy-acid dehydratase, gene ilvD (SGR_4135), UniProt B1VSL0, EC 4.2.1.9
  (2R)-2,3-dihydroxy-3-methylbutanoate => 3-methyl-2-oxobutanoate + H2O [RHEA:24809]
  (2R,3R)-2,3-dihydroxy-3-methylpentanoate => (S)-3-methyl-2-oxopentanoate + H2O [RHEA:27694]
  Cofactors: [2Fe-2S] cluster, Mg(2+)
  Function: Functions in the biosynthesis of branched-chain amino acids. Catalyzes the dehydration of (2R,3R)-2,3-dihydroxy-3-methylpentanoate (2,3-dihydroxy-3-methylvalerate) into 2-oxo-3-methylpentanoate (2-oxo-3-methylvalerate) and of (2R)-2,3-dihydroxy-3-methylbutanoate (2,3-dihydroxyisovalerate) into 2-oxo-3-methylbutanoate (2-oxoisovalerate), the penultimate precursor to L-isoleucine and L-valine, respectively.
  Evidence for the pathway: by sequence model
